a mannosylinositol-1-phosphophytoceramide (cpd37936) in ModelSEED biochemistry

formula C17H29NO17PR2, charge -1; SMILES *C(=O)N[C@@H](COP(=O)([O-])O[C@@H]1[C@H](O)[C@H](O)[C@@H](O)[C@H](O)[C@H]1OC1O[C@H](CO)[C@@H](O)[C@H](O)[C@@H]1O)[C@H](O)[C@@H](*)O

Synonyms: Man-1-6-Ins-1-P-PHCer(1-); mannosylinositol-1-phospho-N-acyl-4R-hydroxysphingoid(1-); mannosylinositol-1-phospho-N-acylphytosphingoid(1-)

ChEBI 139066

Formed in:
- beta-D-Mannose + an inositol-1-phosphophytoceramide <=> H2O + a mannosylinositol-1-phosphophytoceramide (rxn50211)
- GDP-mannose + an inositol-1-phosphophytoceramide <=> GDP + H+ + a mannosylinositol-1-phosphophytoceramide (rxn50247)